DCN: pathway-derived functional interactions
Reactome functional interaction network. Organism: Homo sapiens.

- DCN is acted on by [catalysis] B3GALT6, B3GAT1, B3GAT2, B3GAT3, B4GALT7, CHPF, CHPF2, CHST11, CHST12, CHST13, CHST14, CHST15, CHST3, CHST7, CHST9, CHSY1, CHSY3, CSGALNACT1, CSGALNACT2, DSE, DSEL, MMP14, MMP2, MMP3, MMP7, TMPRSS6, UST, XYLT1, XYLT2.
- DCN is acted on by [expression control] CEBPB, CTCF, EP300, FOS, GATA2, HEY1, JUN, JUNB, MAX, MYC, TAF1, YY1.
- DCN is functionally linked, without direction, to [same complex, shared input] TGFB1, TGFB2, TGFB3.
- DCN is functionally linked, without direction, to [shared input] BCAN, BGN, CSPG4, CSPG5, NCAN, VCAN.